Signed pathway graph from Reactome. Organism: Homo sapiens.

H+ activates or gives rise to (+) 20alpha,22beta-Dihydroxycholesterol; Pregnenolone; Isohexanal; H2O; 22beta-Hydroxycholesterol; TPN
O2 activates or gives rise to (+) 20alpha,22beta-Dihydroxycholesterol; Pregnenolone; Isohexanal; H2O; 22beta-Hydroxycholesterol; TPN
TPNH activates or gives rise to (+) 20alpha,22beta-Dihydroxycholesterol; Pregnenolone; Isohexanal; H2O; 22beta-Hydroxycholesterol; TPN
CYP11A1 activates or gives rise to (+) 20alpha,22beta-Dihydroxycholesterol; H2O; TPN
cholesterol:StAR-related protein activates or gives rise to (+) STARD5; cholesterol:STAR
20alpha,22beta-Dihydroxycholesterol activates or gives rise to (+) TPN; Pregnenolone; Isohexanal; H2O
Pregnenolone activates or gives rise to (+) Pregnenolone
22beta-Hydroxycholesterol activates or gives rise to (+) TPN; H2O; 20alpha,22beta-Dihydroxycholesterol
Cholesterol is released or formed from cholesterol:STAR
Cholesterol activates or gives rise to (+) H2O; 22beta-Hydroxycholesterol; TPN
STAR is released or formed from cholesterol:STAR
STAR activates or gives rise to (+) STARD5; cholesterol:STAR

Genes (3): CYP11A1, STAR, STARD5

Pathway: Pregnenolone biosynthesis